MNXR186424: reaction in the MetaNetX namespace

Reaction: 2 H(+) + 2 Reduced-ferredoxins + O2 + 1-18:1-2-16:2-monogalactosyldiacylglycerol = 2 Oxidized-ferredoxins + (2S)-1-O-(7Z,10Z)-hexadecadienoyl-2-O-linoleoyl-3-O-beta-D-galactopyranosyl-sn-glycerol + 2 H2O
Mass and charge balanced.

The same reaction in each source database:
- ModelSEED rxn45657: O2 + 2 H+ + 1-(9Z-octadecenoyl)-2-(7Z,10Z-hexadecadienoyl)-3-O-beta-D-galactosyl-sn-glycerol + 2 Reduced-ferredoxins = 2 H2O + 1-(9Z,12Z-octadecadienoyl)-2-(7Z,10Z-hexadecadienoyl)-3-O-beta-D-galactosyl-sn-glycerol + 2 Oxidized-ferredoxins
